A compound

Properties
Formula: C35H40N4O7
Exact mass: 628.2897
Mol weight: 628.71

Reactions
this compound + 2 Oxidized ferredoxin <=> Red chlorophyll catabolite + 2 Reduced ferredoxin + 2 H+ (R09032, EC 1.3.7.12)

Pathways
Porphyrin metabolism (map00860)
Biosynthesis of secondary metabolites (map01110)

Name of this compound: Primary fluorescent chlorophyll catabolite
KEGG compound C18098

Cross-references
PubChem: 96024315
ChEBI: 47951
J-GLOBAL: J1.261.562K J1.261.563I
